Organism: Escherichia coli (strain 55989 / EAEC)

Member: Lipoprotein signal peptidase, gene lspA (EC55989_0026), UniProt B7L4E9, EC 3.4.23.36
  Release of signal peptides from bacterial membrane prolipoproteins. Hydrolyzes -Xaa-Yaa-Zaa-|-(S,diacylglyceryl)Cys-, in which Xaa is hydrophobic (preferably Leu), and Yaa (Ala or Ser) and Zaa (Gly or Ala) have small, neutral side chains.
  Location: Cell inner membrane; Multi-pass membrane protein
  Function: This protein specifically catalyzes the removal of signal peptides from prolipoproteins.
  Evidence for the pathway: by sequence model

Pathway: lipoprotein biosynthesis (signal peptide cleavage) (protein modification) in Escherichia coli (strain 55989 / EAEC).
